CYP4F60P (Homo sapiens): relations recorded in Comparative Toxicogenomics Database

CYP4F60P is affected by aristolochic acid A [PMID 33212167].